Organism: Homo sapiens
Source: DisGeNet, disease

Members (15):
- AGER, CACNA2D1, CXCR4, CYP17A1, GAL, GFRA1, GRM5, HMGB1, HTR2C, NTRK1, OPRM1, SCN10A, SCN9A, TAC1, TNF

Category: Neuralgia, Supraorbital